YHR138C (SGD:S000001180)
Organism: Saccharomyces cerevisiae S288C
Type: Gene Ontology causal activity model

Annotated activities:
- YHR138C has endopeptidase inhibitor activity [PMID 9657146]
- YHR138C acts in vacuole fusion, non-autophagic [PMID 9657146]
Other statements:
- YHR138C has no recorded location [GO_REF:0000015]